SynGO synapse annotation of Cacng5
GO-CAM causal activity model. Organism: Rattus norvegicus.
Rationale: TARP γ-5 is an integral membrane protein belonging to the type II family of TARPs. Biochemical fractionation shows TARP γ-5 localizes to synaptic membrane fractions, including the postsynaptic density, in the rat olfactory bulb (Figure 1B). Ectopic expression of TARP γ-5 in cultured cortical neurons shows TARP γ-5 is enriched in the soma and in puncta along neuronal processes which co-localize with the excitatory postsynaptic protein PSD-95 (Supplementary Figure 1). The TARP γ-5 antibody is not suitable for immunostaining (authors comment in paper). 12/2/2018 Pim - TARP-gamma 5 is shown to interact with AMPARs, co-localize with synaptic markers in cultured neurons and but does not seem to be enriched in the PSD fraction. Together this supports the term 'integral component of postsynaptic membrane (GO:0099055)' selected by the expert. - Based on the known transmembrane topology of the protein, the "integral component of ... membrane" term was chosen.. Experimental description: Biochemical fractionation: rat olfactory bulb; Sprague-Dawley 12/2/2018 Pim - Overexpressed protein is of human species. Authors were contacted (dd. 12/2/2018, [e-mail address]). Authors answered: "Dear Pim van Nierop, I am sending the TARP γ-5 information on behalf of Dr. Bredt. The species of the cDNA used in the publication is human. Please let us know if we could do more. Best wishes, Aki" - Annotation was based on the species of the cells (rat).

Annotated activities:
1. activity of Cacng5 [cell fractionation, cell-based assay, confocal microscopy, direct assay, immunodetection assay, over expression analysis, qualitative western immunoblotting: PMID 18817736]
   occurs in: postsynaptic membrane (part of glutamatergic synapse (part of olfactory bulb)) [PMID 18817736]

Gene products: Cacng5